A drug

## Properties
- Formula: C14H19N5O2. HCl
- Exact mass: 325.1306
- Mol weight: 325.79

## Efficacy
- Antipsychotic

## Targets
- PDE4

## Pathways of the targets
- cAMP signaling pathway (hsa04024)

The drug described above: Etazolate hydrochloride (USAN)
KEGG drug D02655

## Classification
- Target-based classification of drugs > Enzymes > Hydrolases (EC3) > Phosphodiesterases > PDE4

## Cross-references
- CAS: 35838-58-5
- PubChem: 17396825
- LigandBox: D02655
- J-GLOBAL: J244.577H
